A KEGG ortholog group

Functional classification
* KEGG Orthology (KO) > Brite Hierarchies > Protein families: signaling and cellular processes > Prokaryotic defense system
* Prokaryotic defense system > Toxin-antitoxin system (TA system) > Type II TA system > MazF-MazE

Name of this ortholog: antitoxin MazE9
KEGG ortholog K26989
Symbol: mazE9

Genes in model organisms
* Mycobacterium tuberculosis H37Rv: mazE9

Cross-references
* GO: 0097351

References
* Zhu L et al. Noncognate Mycobacterium tuberculosis toxin-antitoxins can physically and functionally interact. J Biol Chem 285:39732-8 (2010) doi:10.1074/jbc.M110.163105
